Zinc-finger protein Y-linked (gene Zfy, UniProt B5TQX8, BMDBP02491, locus Xq34)

Organism: Bos taurus
Type: enzyme

Associated metabolites:
Zinc